Type: protein
Organism: Homo sapiens

Curated causal relations that act on it:
1. ADCY1 (Adenylate cyclase type 1) up-regulates the activity of [this protein] (indirect).
  Evidence (PMID 27065076; Homo sapiens): Adenylate cyclases (AC) produce cAMP from adenosin-tri-phosphate (ATP). High levels of cytosolic cAMP lead to activation of protein kinase A (PKA)
2. AKT (protein family: AKT1, AKT2, AKT3) up-regulates [this protein] (indirect).
  Evidence (PMID 16537363; Homo sapiens, neuron): Indicating that akt positively regulates shh signaling by controlling pka-mediated gli inactivation.
3. AKT1 (RAC-alpha serine/threonine-protein kinase) up-regulates [this protein] (indirect).
  Evidence (PMID 16537363; Homo sapiens, neuron): Indicating that akt positively regulates shh signaling by controlling pka-mediated gli inactivation.
4. WNT1 (Proto-oncogene Wnt-1) up-regulates the activity of [this protein] (indirect).
  Evidence (PMID 21902831; Homo sapiens, skeletal muscle): Wnt1 and wnt7a stimulation of precursor cells activates protein kinase a (pka), which, through the phosphorylation of creb, induces the expression of the myogenic transcription factors myf5, myod and pax3, resulting in the myogenic commitment of embryonic precursors.
5. WNT7A (Protein Wnt-7a) up-regulates the activity of [this protein] (indirect).
  Evidence (PMID 21902831; Homo sapiens, skeletal muscle): Wnt1 and wnt7a stimulation of precursor cells activates protein kinase a (pka), which, through the phosphorylation of creb, induces the expression of the myogenic transcription factors myf5, myod and pax3, resulting in the myogenic commitment of embryonic precursors.
6. AKAP8 (A-kinase anchor protein 8) up-regulates the activity of [this protein] by binding.
  Evidence (PMID 19531803; Homo sapiens, HEK-293 cell): To determine whether AKAP95 and p105 were present in a complex in mammalian cells, FLAG-tagged AKAP95 wascoexpressed with Myc-tagged p105 in human embryonic kidney (HEK) 293 cells. Immunoprecipitation of either protein pulled down a complex containing AKAP95, p105, and PKA-Ca (Fig. 6D). The identification of a PKA phosphorylation site in the C-terminal region of p105 suggests that p105 is a candidate substrate for AKAP95-targeted PKA.
7. 3',5'-cyclic AMP (small molecule) up-regulates [this protein] by chemical activation.
  Evidence (PMID 22863277; Homo sapiens, HEK-293 cell): The cAMP signaling cascade can activate protein kinase a (PKA)
  Evidence (PMID 16293724; Homo sapiens): Pge2 receptors are coupled to the G protein Gs, which causes accumulation of cyclic adenosine monophosphate (cAMP) and activates protein kinase a (PKA), we confirmed that PGE2 treatment or transfection of cells with the active catalytic subunit of PKA also stimulated the activity of a cAMP-responsive-element driven reporter gene (CRE-luc).
8. FYN (Tyrosine-protein kinase Fyn) up-regulates the activity of [this protein] by phosphorylation at Tyr70 (HKETGNHyAMKILDK).
  Evidence (PMID 30274258; in vitro): We found that the Src family kinase Fyn phosphorylates the catalytic subunit of PKA (PKA-C) at Y69, thereby increasing PKA kinase activity.
9. AKAP12 (A-kinase anchor protein 12) up-regulates the activity of [this protein] by relocalization.
  Evidence (PMID 14657015): A-kinase-anchoring protein 250 (AKAP250; gravin) acts as a scaffold that binds protein kinase A (PKA), protein kinase C and protein phosphatases, associating reversibly with the beta(2)-adrenergic receptor.
10. AKAP5 (A-kinase anchor protein 5) up-regulates the activity of [this protein] by relocalization.
  Evidence (PMID 10939335; Rattus norvegicus): In this report, we demonstrate that glutamate receptors and PKA are recruited into a macromolecular signaling complex through direct interaction between the MAGUK proteins, PSD-95 and SAP97, and AKAP79/150
11. CXCL1 (Growth-regulated alpha protein) down-regulates [this protein] by binding.
  Evidence (PMID 17251915; Homo sapiens): As pka suppresses the activity of gli, smo might use the stimulation of pi3k by galfai and gbetagamma subu- nits to block pka in cells that have high levels of camp.
12. GNG12 (Guanine nucleotide-binding protein G(I)/G(S)/G(O) subunit gamma-12) down-regulates [this protein] by binding.
  Evidence (PMID 17251915; Homo sapiens): As pka suppresses the activity of gli, smo might use the stimulation of pi3k by galfai and gbetagamma subu- nits to block pka in cells that have high levels of camp.
13. PDE2A (cGMP-dependent 3',5'-cyclic phosphodiesterase) down-regulates the activity of [this protein] by binding.
  Evidence (PMID 36476859): We show that caffeine, by inhibiting PDE2, enhances PKA phosphorylation leading to mitochondrial NCLX activation, thereby reducing neuronal excitotoxicity and enhancing learning in mice.
14. PRKAR1A (cAMP-dependent protein kinase type I-alpha regulatory subunit) down-regulates the activity of [this protein] by binding.
  Evidence (PMID 26687711; Homo sapiens): Inactive PKA exists as a holoenzyme, comprised of two regulatory (R) subunits and two catalytic subunits . In the presence of cAMP, the holoenzyme becomes active by binding two cAMP molecules cooperatively to each R subunit, resulting in a conformational change in the R subunits, thus releasing the two C subunits to phosphorylate downstream targets
15. PRKAR1B (cAMP-dependent protein kinase type I-beta regulatory subunit) down-regulates the activity of [this protein] by binding.
  Evidence (PMID 26687711; Homo sapiens): Inactive PKA exists as a holoenzyme, comprised of two regulatory (R) subunits and two catalytic subunits . In the presence of cAMP, the holoenzyme becomes active by binding two cAMP molecules cooperatively to each R subunit, resulting in a conformational change in the R subunits, thus releasing the two C subunits to phosphorylate downstream targets
16. PRKAR2A (cAMP-dependent protein kinase type II-alpha regulatory subunit) down-regulates the activity of [this protein] by binding.
  Evidence (PMID 26687711; Homo sapiens): Inactive PKA exists as a holoenzyme, comprised of two regulatory (R) subunits and two catalytic subunits . In the presence of cAMP, the holoenzyme becomes active by binding two cAMP molecules cooperatively to each R subunit, resulting in a conformational change in the R subunits, thus releasing the two C subunits to phosphorylate downstream targets
17. PRKAR2B (cAMP-dependent protein kinase type II-beta regulatory subunit) down-regulates the activity of [this protein] by binding.
  Evidence (PMID 26687711; Homo sapiens): Inactive PKA exists as a holoenzyme, comprised of two regulatory (R) subunits and two catalytic subunits . In the presence of cAMP, the holoenzyme becomes active by binding two cAMP molecules cooperatively to each R subunit, resulting in a conformational change in the R subunits, thus releasing the two C subunits to phosphorylate downstream targets
18. N-[2-(4-bromocinnamylamino)ethyl]isoquinoline-5-sulfonamide (chemical) down-regulates the activity of [this protein] by chemical inhibition.
  Evidence (PMID 2156866; Rattus norvegicus): Kinetic analysis indicated that H-89 inhibits protein kinase A, in competitive fashion against ATP.

Regulated entity: PRKACA
Identifier: P17612
Protein name: cAMP-dependent protein kinase catalytic subunit alpha